Reaction: NAD+ + L-Iditol <-> NADH + H+ + L-Sorbose (SABIO-RK)

Bos taurus: L-iditol 2-dehydrogenase (EC 1.1.1.14), SORD (Q58D31). Source: Sorbitol dehydrogenase from bovine lens: purification and properties (PMID 9143345).
  L-Iditol + NAD+ => NADH + L-Sorbose + H+; tissue lens; rate law Michaelis-Menten; pH 8, 37 °C; kcat 21 ± 0.1 s^-1, kcat/Km(L-Iditol) 1050 M^-1 s^-1, concentration(NAD+) 0.00024 M, Km(L-Iditol) 0.02 ± 0.001 M
  NADH + L-Sorbose + H+ => NAD+ + L-Iditol; tissue lens; rate law Michaelis-Menten; pH 7.4, 37 °C; concentration(NADH) 0.00024 M, kcat/Km(L-Sorbose) 230 M^-1 s^-1, Km(L-Sorbose) 0.67 ± 0.03 M, kcat 153 ± 5 s^-1
Ovis aries: L-iditol 2-dehydrogenase (EC 1.1.1.14), SORD (P07846). Source: Studies of 1-deoxy-D-fructose, 1-deoxy-D-glucitol, and 1-deoxy-D-minnitol as antimetabolites (PMID 135580).
  L-Sorbose + NADH + H+ => L-Iditol + NAD+; tissue liver; rate law Michaelis-Menten; pH 7.4, 30 °C; Km(L-Sorbose) 0.351 ± 0.178 M, concentration(NADH) 0.0002 M
Trichoderma reesei: L-arabinitol 4-dehydrogenase (EC 1.1.1.12), lad1 (Q96V44). Source: The metabolic role and evolution of L-arabinitol 4-dehydrogenase of Hypocrea jecorina (PMID 15128296).
  L-Iditol + NAD+ => H+ + NADH + L-Sorbose; rate law Michaelis-Menten; recombinant; pH 8.6, 25 °C; kcat/Km(L-Iditol) 0.38 ± 0.04 M^-1 s^-1, concentration(NAD+) 0.00025 M, Km(L-Iditol) 0.191 ± 0.01 M, concentration(L-Iditol) 0.01 to 0.1 M, kcat 0.0723 ± 0.0031 s^-1, Vmax 2.1e-08 ± 1e-09 mol s^-1 g^-1
  NADH + L-Sorbose + H+ => L-Iditol + NAD+; rate law Michaelis-Menten; recombinant; pH 7, 25 °C; concentration(NADH) 0.0002 M, Km(L-Sorbose) 0.019 ± 0.002 M, concentration(L-Sorbose) 0.01 to 0.1 M, kcat/Km(L-Sorbose) 0.1 ± 0.01 M^-1 s^-1, kcat 0.0018 ± 0.0001 s^-1, Vmax 1e-09 ± 1e-10 mol s^-1 g^-1